MNXR143192: Lysophospholipase L (acyl-glycerophosphocholine)

Reaction: 36 hexadecanoate (MNXM108) + 7 (9Z)-hexadecenoate (MNXM1107900) + 50 (9Z)-octadecenoate (MNXM1364393) + 5 (9E)-tetradecenoic acid (MNXM1364443) + 100 sn-glycerol 3-phosphocholine (MNXM1369256) + 2 tetradecanoate (MNXM314) = 2 Acyl-glycerophosphocholine (MNXM91473) + 100 H2O (WATER)
Not balanced or not checked.

The same reaction in each source database:
- BiGG LPLIPA3 (Lysophospholipase L (acyl-glycerophosphocholine)): Sn-Glycero-3-phosphocholine + H+ + 0.36 Hexadecanoate (n-C16:0) + 0.07 Hexadecenoate (n-C16:1) + 0.5 Octadecenoate (n-C18:1) + 0.02 Tetradecanoate (n-C14:0) + 0.05 Tetradecenoate (n-C14:1) = H2O H2O + 0.02 Acyl-glycerophosphocholine
